chlorogenic acid degradation

Organisms with evidence: Acinetobacter baumannii, Aspergillus niger, Burkholderia mallei
Source: MetaCyc

Reactions in order:
1. H2O + trans-5-O-caffeoyl-D-quinate => trans-caffeate + L-quinate + H+ (EC 3.1.1.42; CHLOROGENATE-HYDROLASE-RXN)
   enzyme: chlorogenic acid esterase [Aspergillus niger], encoded by chlE (A7YN26)

Genes (1): chlE

Identifier: PWY-6781
Synonyms: chlorogenic acid hydrolysis; chlorogenate degradation
Pathway class: Aromatic Compound Degradation
Expected taxonomic range: cellular organisms
References: PMID 17630312, 12861362, 18069248, 17333503

Summary:
Chlorogenic acids (CGA) are involved in producing the bitter effect of coffee, as a property of their decomposition in phenolic compounds during roasting. CGA mainly include caffeoyl-quinic acids (CQA), dicaffeoyl-quinic acids (diCQA) [PMID 12861362] and feruloyl-quinic acids (FQA). Chlorogenic acid (5-CQA) is one of the major soluble phenolic compounds that are accumulated in the green beans of coffee. Other hydroxycinnamoyl quinic acids (HQAs), is accumulated in particular in green beans of the cultivated species Coffea canephora [PMID 17333503]. Biosynthesis of 5-CQA can be catalyzed by a cytochrome P450 enzymes, from Arabidopsis. But only one of them hydroxylates the chlorogenic acid precursor p-coumaroyl quinate. CYP98A35 appears to be the first C3H capable of metabolizing p-coumaroyl quinate and p-coumaroyl shikimate with the same efficiency. The results indicated that HQA biosynthesis and accumulation occurred mainly in the shoot tip and in the phloem of the vascular bundles. The biosynthetic activity of chlorogenic acids was clearly reduced in ripening and ripe seeds, especially in Coffea canephora [PMID 18069248]. Alternate ways of CGA biosynthesis is shown here: chlorogenic acid biosynthesis II.

About this pathway: Dietary antioxidants from plant sources are usually phenolics. Chlorogenic acid (CGA) has high bioavailability and it is hydrolyzed to caffeic acid. The degradation is done by microbial enzymes found in Aspergillus niger, Burkholderia mallei and Acinetobacter baumannii. The antioxidant capacity is enhanced by its availability to multiple mechanisms that are involved in scavenging of free-radicals, such as metal-ion chelation and inhibition of free-radical forming enzymes. CGA releasing enzymes are of immense interest in industrial applications [PMID 17630312] to help the release of aromatic compounds found in agricultural by-products like apple marc and coffee pulp.
